EC 3.5.1.28: N-acetylmuramoyl-L-alanine amidase (BRENDA) (part 2 of 7)
Reaction: GlcNAc-MurNAc-L-Ala-D-isoglutaminyl-meso-diaminopimelyl-D-Ala-D-Ala + H2O = N-acetylglucosaminyl-N-acetylmuramic acid + L-Ala-D-isoglutaminyl-meso-diaminopimelyl-D-Ala-D-Ala

Substrates and products:
- AtlE is a multifunctional, surface-associated protein having both enzymic, 60 kDa amidase and 52 kDa glucosaminidase, and adhesive functions, AtlE binds to vitronectin; Staphylococcus epidermidis [Heilmann 2003]
- CwlJ1 mainly recognizes large segments of glycan chains in the cortex instead of the minimal structural unit tetrasaccharide, with specificity for muramic acid-delta-lactam-containing glycan chains and preference for the tetrapeptide side chain. The enzyme cleaves Bacillus anthracis spore cortex peptidoglycan, structure, and specificity of CwlJ1 on spore core fragements, overview. Mass spectrometry analysis of muropeptides released from digested spore cortical fragments; Bacillus anthracis [Wu 2015]
- PGRP-L has no direct bacteriolytic activity for intact bacteria, not: MurNAc-L-Ala-D-isoGln, GlcNAc-MurNAc-L-Ala-D-isoGln; Homo sapiens [Wang 2003]
- enzyme AmiC is active with peptidoglycan prepared from Caulobacter crescentus CB15N cells, assay is performed with RBB-labeled peptidoglycan; Caulobacter vibrioides, Caulobacter vibrioides CB15N, Caulobacter vibrioides NA1000 [Dubey 2018]
- no activity on polymerized peptidoglycan; Mycobacterium tuberculosis, Mycobacterium tuberculosis H37Rv [Prigozhin 2013]
- not: L-Ala-p-nitroanilide, D-Ala-p-nitroanilide, Gly-p-nitroanilide; Citrobacter freundii [Genereux 2004]
- recombinant His-tagged CwlC proteins purified from Escherichia coli were able to directly bind to and digest the Bacillus thuringiensis cell wall; Bacillus thuringiensis, Bacillus thuringiensis HD73 [Chen 2018]
- the activity of recombinant C-terminal and N-terminal enzyme fragments towards cell wall peptidoglycans is analyzed by MALDI-TOF MS; Staphylococcus aureus [Kajimura 2005]
- the enzyme does not show antibacterial activity; Drosophila melanogaster [Mellroth 2003]
- the enzyme has no activity on MurNAc-L-Ala-D-Glu; Escherichia coli [Kerff 2010]
- the enzyme hydrolyses an Escherichia coli peptidoglycan; Bombyx mori [Yang 2017]
- the enzyme hydrolyzes Escherichia coli peptidoglycan. N-acetylmuramoyl-L-alanine amidases primarily hydrolyzes the amide between the MurNAc and L-alanine residue, releasing the glycan strand from the stem peptide; Rickettsia conorii, Rickettsia conorii Malish 7 [Patel 2020]
- the enzyme performs lysis of pneumococcal, choline-containing cell walls; Streptococcus mitis, Streptococcus mitis SK137 [Llull 2006]
- the recombinant enzyme shows cell wall binding ability and amidase activity in vitro; Bacillus thuringiensis, Bacillus thuringiensis HD73 [Yang 2013]
- the recombinant enzyme shows lytic activity against Clostridium perfringens cells; Clostridium perfringens [Tillman 2013]
- (GlcNAc-MurNAc-L-Ala-D-isoGln-L-Lys-D-Ala)2 + H2O -> ?; Homo sapiens [Wang 2003]
- 1,6-anhydro-N-acetylmuramic-acid-L-Ala-gamma-D-Glu-L-Lys + H2O -> 1,6-anhydro-N-acetylmuramate + L-Ala-gamma-D-Glu-L-Lys; Escherichia coli [Kerff 2010]
- 1,6-anhydromuropeptide + H2O -> ? (AmpD has a strict specificity for 1,6-anhydromuropeptides, three-dimensional structure, active site structure, catalytic mechanism, Lys-162 and Tyr-63 are probably involved in substrate binding); Citrobacter freundii [Genereux 2004]
- 7-methoxycoumarin-4-yl-acetyl-Ala-D-isoGln-Lys(2,4-dinitrophenyl)-D-Ala-Arg + H2O -> ?; Staphylococcus epidermidis [Luetzner 2009]
- 7-methoxycoumarin-4-yl-acetyl-Ala-D-isoGlu-Lys(2,4-dinitrophenyl)-D-Ala-Arg + H2O -> ?; Staphylococcus epidermidis [Luetzner 2009]
- bacterial spore peptidoglycan -> ?; Clostridium perfringens [Kumazawa 2007]
- beta-N-acetylglucosaminyl-(1-4)-N,6-O-diacetylmuramoyl-L-alanyl-D-isoglutaminyl-(L)-meso-2,6-diaminopimelic acid-(D)-amide + H2O -> beta-N-acetylglucosaminyl-(1-4)-N,6-O-diacetylmuramoate + L-alanyl-D-isoglutaminyl-(L)-meso-2,6-diaminopimelic acid-(D)-amide; Streptomyces globisporus [Kawata 1984]
- beta-N-acetylglucosaminyl-(1-4)-N,6-O-diacetylmuramoyl-L-alanyl-D-isoglutaminyl-(L)-meso-2,6-diaminopimelic acid-(D)-amide-(L)-D-alanine + H2O -> ?; Streptomyces globisporus [Kawata 1984]
- beta-N-acetylglucosaminyl-(1-4)-N,6-O-diacetylmuramyl-L-alanyl-D-isoglutaminyl-(L)-meso-2,6-diaminopimelic acid-(D)-amide + H2O -> ?; Streptomyces globisporus [Kawata 1984]
- beta-N-acetylglucosaminyl-(1-4)-N-acetylmuramoyl-L-Ala-D-isoglutaminyl-(L)-(beta-N-acetyl-glucosaminyl-(1-4)-N-acetylmuramoyl-L-Ala-D-isoglutaminyl-(L)-meso-2,6-diaminopimelic acid-(D)-amide-(L)-D-Ala)-(D)-meso-2,6-diaminopimelic acid-(D)-amide + H2O -> ?; Streptomyces globisporus [Kawata 1984]
- beta-N-acetylglucosaminyl-(1-4)-N-acetylmuramoyl-L-alanyl-D-isoglutaminyl-(L)-(beta-N-acetyl-glucosaminyl-(1-4)-N-acetylmuramoyl-L-alanyl-D-isoglutaminyl-(L)-meso-2,6-diaminopimelic acid-(D)-amide-(L)-D-alanine)-(D)-meso-2,6-diaminopimelic acid-(D)-amide + H2O -> beta-N-acetylglucosaminyl-(1-4)-N-acetylmuramoate + L-alanyl-D-isoglutaminyl-(L)-(beta-N-acetyl-glucosaminyl-(1-4)-N-acetylmuramoate + L-alanyl-D-isoglutaminyl-(L)-meso-2,6-diaminopimelic acid-(D)-amide-(L)-D-alanine)-(D)-meso-2,6-diaminopimelic acid-(D)-amide; Streptomyces globisporus [Kawata 1984]
- beta-N-acetylglucosaminyl-(1-4)-N-acetylmuramoyl-L-alanyl-D-isoglutaminyl-(L)-meso-2,6-diaminopimelic acid-(D)-amide + H2O -> beta-N-acetylglucosaminyl-(1-4)-N-acetylmuramoate + L-alanyl-D-isoglutaminyl-(L)-meso-2,6-diaminopimelic acid-(D)-amide; Streptomyces globisporus [Kawata 1984]
- beta-N-acetylglucosaminyl-(1-4)-N-acetylmuramoyl-L-alanyl-D-isoglutaminyl-(L)-meso-2,6-diaminopimelic acid-(D)-amide-(L)-D-alanine + H2O -> beta-N-acetylglucosaminyl-(1-4)-N-acetylmuramoate + L-alanyl-D-isoglutaminyl-(L)-meso-2,6-diaminopimelic acid-(D)-amide-(L)-D-alanine; Streptomyces globisporus [Kawata 1984]
- beta-N-acetylglucosaminyl-(1-4)-N-acetylmuramyl-L-alanyl-D-isoglutaminyl-(L)-meso-2,6-diaminopimelic acid-(D)-amide + H2O -> ?; Streptomyces globisporus [Kawata 1984]
- beta-N-acetylglucosaminyl-(1-4)-N-acetylmuramyl-L-alanyl-D-isoglutaminyl-(L)-meso-2,6-diaminopimelic acid-(D)-amide-(L)-D-alanine + H2O -> beta-N-acetylglucosaminyl-(1-4)-N-acetylmuramic acid + L-alanyl-D-isoglutaminyl-(L)-meso-2,6-diaminopimelic acid-(D)-amide-(L)-D-alanine; Streptomyces globisporus [Kawata 1984]
- biotin-peptidoglucan + H2O -> ?; Homo sapiens [Wang 2003]
- cell walls -> ? (cell wall anchor structures from staphylococcal surface proteins); Dubowvirus dv11 [Navarre 1999]
- cell walls -> ? (from Bacillus lentus); Lederbergia lentus [Aono 1996]
- cell walls -> ? (from Bacillus megaterium, Bacillus subtilis); Bacillus subtilis, Priestia megaterium [Herbold 1975, Chan 1972]
- cell walls -> ? (from Bacillus polymyxa); Paenibacillus polymyxa [Kwahara 1997]
- cell walls -> ? (from Bacillus subtilis); Bacillus subtilis [Lindsay 1976]
- cell walls -> ? (from Bacillus subtilis, [14C] glucosamine-labeled); Bacillus subtilis, Bacillus subtilis 168 [Niwano 1980]
- cell walls -> ? (from Diplococcus pneumoniae); Streptococcus pneumoniae [Höltje 1976]
- cell walls -> ? (from Micrococcus luteus ATCC 46898); Streptococcus milleri, Streptococcus milleri NMSCC 061 [Beukes 2000]
- cell walls -> ? (from Micrococcus luteus, Listeria monocytogenes); Listeria monocytogenes [McLauthlan 1997]
- cell walls -> ? (from Micrococcus luteus, Staphylococcus aureus, Bacillus megaterium); Bacillus subtilis, Bacillus subtilis 168 [Smith 1995]
- cell walls -> ? (pneumococcal cell walls labeled with [methyl-3H] or [3H]lysine); Streptococcus pneumoniae [Diaz 1992]
- cell walls -> ? (pneumococcal cell walls, labeled with [methyl-3H]choline, L-[4,5-3H]lysine monohydrochloride, or [2-14C]ethanolamine); Pneumococcal bacteriophage HB-3 [Romero 1990]
- GlcNAc-anhMurNAc-L-Ala-D-Glu-Dap + H2O -> L-Ala-D-Glu-Dap + GlcNAc-anhMurNAc; Escherichia coli [Uehara 2007]
- GlcNAc-anhydroMurNAc-L-Ala-gamma-D-Glu-meso-diaminopimelyl-D-Ala + H2O -> GlcNAc-anhydroMurNAc + L-Ala-gamma-D-Glu-meso-diaminopimelyl-D-Ala (biphasic behavior: rapid exponential phase preceding a linear phase (0.027 mM substrate, 0.000106 mM enzyme)); Escherichia coli [Pennartz 2009]
- GlcNAc-MurNAc(pentapeptide)-GlcNAc-MurNAc + H2O -> ? (the cell separation amidase can utilize the small synthetic peptidoglycan a pentapeptide fragment as substrate. AmiC can cleave one peptide stem from synthetic PG dimer); Neisseria gonorrhoeae, Neisseria gonorrhoeae MS11 [Lenz 2016]
- GlcNAc-MurNAc(pentapeptide)-GlcNAc-MurNAc(pentapeptide) + H2O -> ? (small synthetic peptidoglycan fragment); Neisseria gonorrhoeae, Neisseria gonorrhoeae MS11 [Lenz 2016]
- GlcNAc-MurNAc-anhydro-L-Ala-D-gluc-meso-diaminopimelyl-D-Ala + H2O -> ?; Homo sapiens [Hoijer 1996]
- GlcNAc-MurNAc-L-Ala-D-isoGIn-meso-diaminopimelyl-(D)-amide-(L)-D-Ala-D-Ala + H2O -> ?; Homo sapiens [Hoijer 1996]
- GlcNAc-MurNAc-L-Ala-D-isoGln-meso-diaminopimelyl-D-Ala + H2O -> ?; Homo sapiens [Hoijer 1996]
- GlcNAc-MurNAc-L-Ala-D-isoglutaminyl-meso-diaminopimelyl-D-Ala-D-Ala + H2O -> N-acetylglucosaminyl-N-acetylmuramic acid + L-Ala-D-isoglutaminyl-meso-diaminopimelyl-D-Ala-D-Ala; Mus musculus, Homo sapiens [Valinger 1982]
- L-alanine-p-nitroanilide + H2O -> ?; Escherichia coli [Parquet 1983]
- murein + H2O -> ? (also murein extracted from cells grown in the presence of penicillin, N-acetylated murein); Staphylococcus aureus [Singer 1972]
- MurNAc-L-Ala-D-isoGln + H2O -> N-acetylmuramic acid + L-alanyl-iso-D-glutamine; Mycobacterium tuberculosis, Mycobacterium tuberculosis H37Rv [Prigozhin 2013]
- MurNAc-L-Ala-D-isoGln-L-Lys + H2O -> MurNAc + L-Ala-D-isoGln-L-Lys (MurNAc-tripeptide, minimum peptidoglycan fragment hydrolyzed by PGRP-L); Homo sapiens [Wang 2003]
- MurNAc-L-Ala-D-isoGln-L-Lys-D-Ala + H2O -> MurNAc + L-Ala-D-isoGln-L-Lys-D-Ala; Homo sapiens [Wang 2003]
- N-(beta-1,4-N-acetylglucosaminyl-N-acetylmuramoyl-L-alanyl-gamma-D-isoglutaminyl)-L-lysyl-D-alanine + H2O -> ?; Streptomyces sp. [Ghuysen 1969]
- N-acetyl-glucosaminyl(beta1-4)N-acetylmuramoyl-tetrapeptide + H2O -> ?; Homo sapiens [Mollner 1984]
- N-acetyl-glucosaminyl(beta1-4)N-acetylmuramoyl-tripeptide + H2O -> ?; Homo sapiens [Mollner 1984]
- N-acetylglucosaminyl-1,6-anhydro-N-acetylmuramyl-tripeptide + H2O -> ?; Citrobacter freundii [Genereux 2004]
- N-acetylmuramoyl-L-alanine + H2O -> ?; Escherichia coli [Parquet 1983]
- N-acetylmuramoyl-L-alanine + H2O -> N-acetylmuramate + L-alanine; Bacillus subtilis, Bacillus subtilis 168, Bacillus cereus phage, Bacillus cereus phage BPS13, Escherichia coli [Litzinger 2010, Park 2012, Kerff 2010]
- N-acetylmuramoyl-L-alanine + H2O -> N-acetylmuramate + L-alanine (the enzyme hydrolyzes bacterial peptidoglycan); Homo sapiens [Zhang 2005]
- N-acetylmuramoyl-L-alanine + H2O -> N-acetylmuramate + L-alanine (the enzyme performs cell wall lysis by cleavage of N-acetylmuramoyl-L-alanine bonds in dimeric cross-bridges that interlink the two murein strands in the peptidoglycan, peptidoglycan substrate from Escherichia coli, PGRP-SB1 is highly active against peptidoglycans that have a diaminopimelic acid residue in the cross-linking peptide, but lacks activity to most lysine-containing peptidoglycans); Drosophila melanogaster [Mellroth 2006]
- N-acetylmuramoyl-L-alanine + H2O -> N-acetylmuramate + L-alanine (the enzyme performs cell wall lysis by cleavage of N-acetylmuramoyl-L-alanine bonds in dimeric cross-bridges that interlink the two murein strands in the peptidoglycan, peptidoglycan substrates from Staphylococcus aureus, Micrococcus luteus, and Bacillus megaterium, the enzyme hydrolyzes the lactylamide bond between the glycan strand and the cross-linking peptides, analysis of the cleavage products by mass spectrometry); Drosophila melanogaster [Mellroth 2003]
- N-acetylmuramoyl-L-alanine + H2O -> N-acetylmuramate + L-alanine (the enzyme performs cell wall lysis by cleavage of N-acetylmuramyl-L-alanine bonds in dimeric cross-bridges that interlink the two murein strands in the peptidoglycan); Staphylococcus aureus [Kajimura 2005]
- N-acetylmuramoyl-L-alanine amidase activity is measured according to the protocol described previously. This method is based on the degradation of free muramic acid resulting from cleavage of the amide bond in the peptidoglycan to lactic acid followed by degradation of the latter to acetaldehyde which can be determined colorimetrically with 4-phenylphenol. Spectrophotometric measurements; products: phage mu1/6; Streptomyces [Farkasovska 2016]
- N-acetylmuramoyl-L-alanine-gamma-D-glutamyl-mesodiaminopimelic acid + H2O -> ?; Escherichia coli [Vanderwinkel 1987, Vanderwinkel 1985, Vanderwinkel 1984]
- N-acetylmuramoyl-L-alanyl-D-gamma-glutaminyl-meso-diaminopimelic acid + H2O -> ?; Escherichia coli, Homo sapiens [Parquet 1983, Vanderwinkel 1990]
- N-acetylmuramoyl-L-alanyl-D-gamma-glutaminyl-meso-diaminopimelic acid + H2O -> ? (N-acetylmuramoyl-L-alanyl-D-gamma-glutaminyl-meso-diamino [3,4,5-3H]pimelic acid (3H-MTP)); Homo sapiens [De Pauw 1995]
- N-acetylmuramoyl-L-alanyl-D-glutamine + H2O -> ?; Escherichia coli [Parquet 1983]
- N-acetylmuramoyl-L-alanyl-D-isoglutaminyl-(L)-meso-2,6-diaminopimelic acid-(D)-amide + H2O -> ?; Streptomyces globisporus [Kawata 1984]
- N-acetylmuramoyl-L-alanyl-D-isoglutaminyl-(L)-meso-2,6-diaminopimelic acid-(D)-amide-(L)-D-alanine + H2O -> ?; Streptomyces globisporus [Kawata 1984]
- N-acetylmuramoyl-L-alanyl-gamma-D-glutaminyl-meso-diaminopimelic acid + H2O -> ?; Escherichia coli [Van Heijenoort 1975]
- N-acetylmuramoyl-L-alanyl-gamma-D-glutamyl-meso-diaminopimelyl-D-alanyl-D-alanine + H2O -> ?; Escherichia coli [Parquet 1983, Van Heijenoort 1975]
- peptidoglucan + H2O -> ? (ChwA primarily hydrolyzes the N-acetylmuramoyl-L-alanyl amide bond, splits the linkage between polysaccharides and peptides, bacteriolytic/cell wall hydrolytic amidase, CwhA lyses CHCl3-treated Escherichia coli JM109 most efficiently, followed by Micrococcus luteus, Staphylococcus aureus IFO 13276, Enterococcus faecalis IFO 3971, Pediococcus acidilactici IFO3385 and intact Escherichia coli JM109); Achromobacter lyticus [Li 2000]
- peptidoglucan + H2O -> ? (LytA structure, 36.6 kDa modular enzyme comprising an N-terminal catalytic domain plus the C-terminal choline-binding domain, the former catalyzes the hydrolysis of the N-acetylmuramoyl-L-alanine bond present in the pneumococcal peptidoglycan backbone, fundamental role of the 11 C-terminal residues in the catalytic activity of LytA); Streptococcus pneumoniae [Fernandez-Tornero 2002]
- peptidoglucan + H2O -> ? (PGRP-L hydrolyzes the amide bond between MurNAc and L-Ala of peptidoglycan, Cys-419 is required for the amidase activity, polymeric soluble uncross-linked peptidoglycan from Staphylococcus aureus, digest products); Homo sapiens [Wang 2003]
- peptidoglycan + H2O -> ?; Lysobacter sp., Vibrio anguillarum [Tsfasman 2007, Hong 2007]
- peptidoglycan + H2O -> ? (the enzyme can act on macromolecular peptidoglycan to liberate cross-linked and non-cross-linked peptides); Neisseria gonorrhoeae, Neisseria gonorrhoeae MS11 [Lenz 2016]
- peptidoglycan + H2O => peptidoglycan-derived fragment peptides (enzyme AmiC displays high basal activity on peptidoglycan. In vivo assay of HA-tagged recombinant enzyme in Escherichia coli cells, usage of fluorescein-labeled peptidoglycan. Digesting gonococcal PG with AmiC results in the recovery of soluble fragments of predicted masses matching tripeptide stem (L-Ala-gamma-D-Glu-mDAP), tetrapeptide stem (L-Ala-gamma-D-Glu-mDAP-D-Ala), pentapeptide stem (L-Ala-gamma-D-Glu-mDAPD-Ala-D-Ala), cross-linked tetrapeptide-tripeptide (4-3), crosslinked tetrapeptide-tetrapeptide (4-4), and cross-linked tetrapeptide-tetrapeptide-tetrapeptide (4-4-4). Substrate specificity of wild-type and mutant enzymes and product release analysis, detailed overview); Neisseria gonorrhoeae, Neisseria gonorrhoeae MS11 [Lenz 2016]
- phospho-N-acetylmuramoyl-L-alanyl-D-gamma-glutaminyl-meso-diaminopimelyl-D-alanyl-D-alanine + H2O -> ?; Escherichia coli [Parquet 1983, Van Heijenoort 1975]
- uridine diphospho-N-acetylmuramoyl-L-alanyl-gamma-D-glutamyl-meso-diaminopimelic acid + H2O -> ?; Escherichia coli [Van Heijenoort 1975]

Metals and ions:
- enzyme requires divalent cations; Bacillus subtilis [Herbold 1975]
- gonococcal AmiC can utilize metal ions other than the zinc cofactor typically used by cell separation amidases, potentially protecting its ability to function in zinc-limiting environments; Neisseria gonorrhoeae [Lenz 2016]
- not activated by Cu2+, Co2+, Ni2+, Cd2+ or Mn2+; Citrobacter freundii [Genereux 2004]
- probably a metalloenzyme, no effect on lytic activity by Zn2+, Ca2+ or Mg2+, each at 5 mM; Achromobacter lyticus [Li 2000]
- the enzyme needs no metal ions for its lytic activity, 1 mM MgCl2, CaCl2, ZnCl2, or MnCl2 does not affect lytic activity; Bacillus cereus phage [Park 2012]
- unlike most amidases, CwlJ1 does not appear to contain a divalent cation, as it retains its activity in presence of EDTA; Bacillus anthracis [Wu 2015]
- Ca2+; Listeria monocytogenes, Staphylococcus aureus, Bacillus subtilis [McLauthlan 1997, Foster 1995, Smith 1995]
- Ca2+ (can partially substitute for Zn2+, can restore 70-80% of the activity when added exogenously to the apoenzyme); Neisseria gonorrhoeae [Lenz 2016]
- Co2+ (can partially substitute for Zn2+, can restore 25% of the activity when added exogenously to the apoenzyme); Neisseria gonorrhoeae [Lenz 2016]
- Mg2+; Staphylococcus aureus, Bacillus subtilis [Foster 1995, Smith 1995]
- Mg2+ (absolute requirement for divalent cation, maximal activity with 0.02 M MgCl2); Bacillus subtilis [Lindsay 1976]
- Mg2+ (activates enzyme at concentrations up to 1 mM); Escherichia phage T7 [Kleppe 1977]
- Mg2+ (can partially substitute for Zn2+, can restore 70-80% of the activity when added exogenously to the apoenzyme); Neisseria gonorrhoeae [Lenz 2016]
- Mg2+ (enzyme activated by low concentrations of Mg2+); Bacillus subtilis [Rogers 1984]
- NaCl (the recombinant chimeric enzyme PlyGVE2CpCWB shows full activity at 10 mM NaCl, 40% activity at 150 mM NaCl, and 16% active at 600 mM NaCl, pH 8.0); Clostridium phage phiCP26F, Geobacillus virus E2 [Swift 2015]
- Ni2+ (can partially substitute for Zn2+, can restore 50% of the activity when added exogenously to the apoenzyme); Neisseria gonorrhoeae [Lenz 2016]
- Zn2+; Escherichia coli, Staphylococcus simulans, Staphylococcus epidermidis, Bacillus phage gamma [Pennartz 2009, Kumar 2008, Luetzner 2009, Kikkawa 2008]
- Zn2+ (AmiC is a zinc-dependent amidase, but the requirement for the divalent metal ion by this protein is not strict. The zinc ion in the catalytic site is coordinated by five residues: His196, Glu211, His265, Asp267, and Gln299. Zn2+ can restore 70-80% of the activity when added exogenously to the apoenzyme); Neisseria gonorrhoeae [Lenz 2016]
- Zn2+ (Zn2 is required for hydrolysis of muramyl dipeptide, Zn2 binding rearranges active site residues. The catalytic residue Glu200 does not participate in binding to Zn2+ ions); Mycobacterium tuberculosis [Prigozhin 2013]
- Zn2+ (Zn2+-bound holoform, the enzyme exhibits conformational changes in the presence of zinc ion. Structural analysis of RC0497 reveals potential involvement of amino acid residues D53, H60, and H73 in binding to zinc); Rickettsia conorii [Patel 2020]
- Zn2+ (Zn2+-dependent); Homo sapiens [Wang 2003]
- Zn2+ (absolutely required for activity); Drosophila melanogaster [Mellroth 2006]
- Zn2+ (absolutely required for activity, mutant PGRP-SC1B lacking a potential zinc ligand is enzymatically inactive but retains its peptidoglycan affinity); Drosophila melanogaster [Mellroth 2003]
- Zn2+ (contains zinc); Escherichia coli [Kerff 2010]
- Zn2+ (required for activity); Escherichia coli [Uehara 2007]
- Zn2+ (required for catalysis); Bombyx mori [Yang 2017]
- Zn2+ (requirement, contains 0.7 mol of zinc/mol of enzyme with no zinc added to the buffer, His-34 and Asp-164 are presumed to act as zinc ligands, Glu-116 contributes to the correct orientation of His-34); Citrobacter freundii [Genereux 2004]
- Zn2+ (the active site harbors an essential zinc ion, residues H447, E462 and H515 coordinate a zinc ion and mark the center of the active site); Nostoc punctiforme [Buettner 2016]
- Zn2+ (the enzyme contains three zinc-binding sites); Bacillus cereus phage [Park 2012]
- Zn2+ (zinc-dependent amidase, the requirement for the divalent metal ion by this protein is not strict); Neisseria gonorrhoeae [Lenz 2016]

References:
[Rogers 1984] Rogers, H.J.; Taylor, C.; Rayter, S.; Ward, J.B. Purification and properties of autolytic endo-beta-N-acetylglucosaminidase and the N-acetylmuramyl-L-alanine amidase from Bacillus subtilis strain 168 (1984), J. Gen. Microbiol., 130, 2395-2402.
[Vanderwinkel 1987] Vanderwinkel, E.; De Vlieghere, M.; Charles, P.; Baptist, V. Nature of the interactions involved in the lipid-protein complexes of the Escherichia coli N-acetylmuramoyl-L-alanine amidase (1987), Biochim. Biophys. Acta, 913, 238-244.
[Vanderwinkel 1985] Vanderwinkel, E.; De Vlieghere, M. Modulation of Escherichia coli N-acetylmuramoyl-L-alanine amidase activity by phosphatidylglycerol (1985), Biochim. Biophys. Acta, 838, 54-59.
[Mollner 1984] Mollner, S.; Braun, V. Murein hydrolase (N-acetyl-muramyl-L-alanine amidase) in human serum (1984), Arch. Microbiol., 140, 171-177.
[Kawata 1984] Kawata, S.; Takemura, T.; Takase, Y.; Yokogawa, K. Purification and characterization of N-acetylmuramyl-L-alanine amidase from Streptomyces globisporus 1829 (1984), Agric. Biol. Chem., 48, 261-269.
[Parquet 1983] Parquet, C.; Flouret, B.; Leduc, M.; Hirota, Y.; van Heijenoort, J. N-Acetylmuramoyl-L-alanine amidase of Escherichia coli K12. Possible physiological functions (1983), Eur. J. Biochem., 133, 371-377.
[Valinger 1982] Valinger, Z.; Ladesic, B.; Tomasic, J. Partial purification and characterization of N-acetylmuramyl-L-alanine amidase from human and mouse serum (1982), Biochim. Biophys. Acta, 701, 63-71.
[Vanderwinkel 1984] Vanderwinkel, E.; De Vlieghere, M.; De Tanhoffer De Volcsey, L. Activity of N-acetylmuramoyl-L-alanine amidase in phospholipidic enviroments (1984), Biochim. Biophys. Acta, 663, 46-57.
[Niwano 1980] Niwano, M.; Fujita, H. Two fractions of N-acetylmuramyl-L-alanine amidase with different functions isolated from Bacillus subtilis 168 cells (1980), Agric. Biol. Chem., 44, 2129-2133.
[Kleppe 1977] Kleppe, G.; Jensen, H.B.; Pryme, J.F. Purification and characterization of the lytic enzyme N-acetylmuramyl-L-alanine amidase of bacteriophage T7 (1977), Eur. J. Biochem., 76, 317-326.
[Lindsay 1976] Lindsay, B.; Glaser, L. Characterization of the N-acetylmuramic acid L-alanine amidase from Bacillus subtilis (1976), J. Bacteriol., 127, 803-811.
[Höltje 1976] Höltje, J.V.; Tomasz, A. Purification of the pneumococcal N-acetylmuramyl-L-alanine amidase to biochemical homogeneity (1976), J. Biol. Chem., 251, 4199-4207.
[Van Heijenoort 1975] Van Heijenoort, J.; Parquet, C.; Flouret, B.; Van Heijenoort, Y. Envelope-bound N-acetylmuramyl-L-alanine amidase of Escherichia coli K 12. Purification and properties of the enzyme (1975), Eur. J. Biochem., 58, 611-619.
[Herbold 1975] Herbold, D.R.; Glaser, L. Bacillus subtilis N-acetylmuramic acid L-alanine amidase (1975), J. Biol. Chem., 250, 1676-1682.
[Chan 1972] Chan, L.; Glaser, L. Purification of N-acetylmuramic acid-L-alanine amidase from Bacillus megaterium (1972), J. Biol. Chem., 247, 5391-5397.
[Singer 1972] Singer, H.J.; Wise, E.M.; Park, J.T. Properties and purification of N-acetylmuramyl-L-alanine amidase from Staphylococcus aureus H (1972), J. Bacteriol., 112, 932-939.
[Ghuysen 1969] Ghuysen, J.M.; Dierickx, L.; Coyette, J.; Leyh-Bouille, M.; Guinand, M.; Campbell, J.N. An improved technique for the preparation of Streptomyces peptidases and N-acetylmuramyl-L-alanine amidase active on bacterial wall peptidoglycans (1969), Biochemistry, 8, 213-222.
[Aono 1996] Aono, R.; Sanada, T.; Horikoshi, K. Purification and Characterization of Cell Wall-associated N-Acetylmuramyl-L-alanine Amidase from Alkaliphilic Bacillus lentus C-125. (1996), Biosci. Biotechnol. Biochem., 60, 1140-1145.
[Kwahara 1997] Kwahara, S.; Utsunomiya, C.; Ishikawa, S.; Sekiguchi, J. Purification and characterization of an autolysin of Bacillus polymyxa var. colistinus which is most active at acidic pH (1997), J. Ferment. Bioeng., 83, 419-422.
[Navarre 1999] Navarre, W.W.; Ton-That, H.; Faull, K.F.; Schneewind, O. Multiple enzymatic activities of the murein hydrolase from Staphylococcal phage phi 11. Identification of a D-alanyl-glycine endopeptidase activity (1999), J. Biol. Chem., 274, 15847-15856.
[Romero 1990] Romero, A.; Lopez, R.; Garcia, P. Characterization of the pneumococcal bacteriophage HB-3 amidase: cloning and expression in Escherichia coli (1990), J. Virol., 64, 137-142.
[McLauthlan 1997] McLauthlan, A.M.; Foster, S.J. Characterisation of the peptidoglycan hydrolases of Listeria monocytogenes EGD (1997), FEMS Microbiol. Lett., 152, 149-154.
[Foster 1995] Foster, S.J. Molecular characterization and functional analysis fo the major autolysin of Staphylococcus aureus 8325/4 (1995), J. Bacteriol., 177, 5723-5725.
[Smith 1995] Smith, T.J.; Foster, S.J. Characterization of the involvement of two compensatory autolysins in mother cell lysis during sporulation of Bacillus subtilis 168 (1995), J. Bacteriol., 177, 3855-3862.
[Beukes 2000] Beukes, M.; Bierbaum, G.; Sahl, H.G.; Hastings, J.W. Purification and partial characterization of a murein hydrolase, Millericin B, produced by Streptococcus milleri NMSCC 061 (2000), Appl. Environ. Microbiol., 66, 23-28.
[Hoijer 1996] Hoijer, M.A.; Melief, M-J.; Keck, W.; Hazenberg, M.P. Purification and characterization of N-acetylmuramyl-L-alanine amidase from human plasma using monoclonal antibodies (1996), Biochim. Biophys. Acta, 1289, 57-64.
[Diaz 1992] Diaz, E.; Lopez, R.; Garcia, J.L. Role of the major pneumococcal autolysin in the atypical response of a clinical isolate of Streptococcus pneumoniae (1992), J. Bacteriol., 174, 5508-5515.
[Vanderwinkel 1990] Vanderwinkel, E.; De Vlieghere, M.; De Pauw, P.; Cattalini, N.; Ledoux, V.; Gigot, D.; Ten Have, J.P. Purification and characterization of N-acetylmuramoyl-L-alanine amidase from human serum (1990), Biochim. Biophys. Acta, 1039, 331-338.
[De Pauw 1995] De Pauw, P; Neyt, C.; Vanderwinkel, E.; Wattiez, R.; Falmagne, P. Characterization of human serum N-acetylmuramyl-L-alanine amidase purified by affinity chromatography (1995), Protein Expr. Purif., 6, 371-378.
[Genereux 2004] Genereux, C.; Dehareng, D.; Devreese, B.; Van Beeumen, J.; Frere, J.M.; Joris, B. Mutational analysis of the catalytic centre of the Citrobacter freundii AmpD N-acetylmuramyl-L-alanine amidase (2004), Biochem. J., 377, 111-120.
[Li 2000] Li, S.; Norioka, S.; Sakiyama, F. Purification, characterization, and primary structure of a novel cell wall hydrolytic amidase, CwhA, from Achromobacter lyticus (2000), J. Biochem., 127, 1033-1039.
[Wang 2003] Wang, Z.M.; Li, X.; Cocklin, R.R.; Wang, M.; Fukase, K.; Inamura, S.; Kusumoto, S.; Gupta, D.; Dziarski, R. Human peptidoglycan recognition protein-L is an N-acetylmuramoyl-L-alanine amidase (2003), J. Biol. Chem., 278, 49044-49052.
[Fernandez-Tornero 2002] Fernandez-Tornero, C.; Garcia, E.; Lopez, R.; Gimenez-Gallego, G.; Romero, A. Two new crystal forms of the choline-binding domain of the major pneumococcal autolysin: insights into the dynamics of the active homodimer (2002), J. Mol. Biol., 321, 163-173.
[Heilmann 2003] Heilmann, C.; Thumm, G.; Chhatwal, G.S.; Hartleib, J.; Uekotter, A.; Peters, G. Identification and characterization of a novel autolysin (Aae) with adhesive properties from Staphylococcus epidermidis (2003), Microbiology, 149, 2769-2778.
[Mellroth 2006] Mellroth, P.; Steiner, H. PGRP-SB1: an N-acetylmuramoyl L-alanine amidase with antibacterial activity (2006), Biochem. Biophys. Res. Commun., 350, 994-999.
[Zhang 2005] Zhang, Y.; Van der Fits, L.; Voerman, J.S.; Melief, M.; Laman, J.D.; Wang, M.; Wang, H.; Wang, M.; Li, X.; Walls, C.D.; Gupta, D.; Dziarski, R. Identification of serum N-acetylmuramoyl-L-alanine amidase as liver peptidoglycan recognition protein 2 (2005), Biochim. Biophys. Acta, 1752, 34-46.
[Llull 2006] Llull, D.; Lopez, R.; Garcia, E. Skl, a novel choline-binding N-acetylmuramoyl-L-alanine amidase of Streptococcus mitis SK137 containing a CHAP domain (2006), FEBS Lett., 580, 1959-1964.
[Mellroth 2003] Mellroth, P.; Karlsson, J.; Steiner, H. A scavenger function for a Drosophila peptidoglycan recognition protein (2003), J. Biol. Chem., 278, 7059-7064.
[Kajimura 2005] Kajimura, J.; Fujiwara, T.; Yamada, S.; Suzawa, Y.; Nishida, T.; Oyamada, Y.; Hayashi, I.; Yamagishi, J.; Komatsuzawa, H.; Sugai, M. Identification and molecular characterization of an N-acetylmuramyl-L-alanine amidase Sle1 involved in cell separation of Staphylococcus aureus (2005), Mol. Microbiol., 58, 1087-1101.
[Tsfasman 2007] Tsfasman, I.M.; Sitkin, B.V.; Lysanskaya, V.Y.; Stepnaya, O.A.; Kulaev, I.S. Substrate specificity and some physicochemical properties of autolytic enzymes of the bacterium Lysobacter sp. XL 1 (2007), Biochemistry, 72, 760-765.
[Kumazawa 2007] Kumazawa, T.; Masayama, A.; Fukuoka, S.; Makino, S.; Yoshimura, T.; Moriyama, R. Mode of action of a germination-specific cortex-lytic enzyme, SleC, of Clostridium perfringens S40 (2007), Biosci. Biotechnol. Biochem., 71, 884-892.
[Hong 2007] Hong, G.E.; Kim, D.G.; Bae, J.Y.; Ahn, S.H.; Bai, S.C.; Kong, I.S. Species-specific PCR detection of the fish pathogen, Vibrio anguillarum, using the amiB gene, which encodes N-acetylmuramoyl-L-alanine amidase (2007), FEMS Microbiol. Lett., 269, 201-206.
[Uehara 2007] Uehara, T.; Park, J.T. An anhydro-N-acetylmuramyl-L-alanine amidase with broad specificity tethered to the outer membrane of Escherichia coli (2007), J. Bacteriol., 189, 5634-5641.
[Pennartz 2009] Pennartz, A.; Genereux, C.; Parquet, C.; Mengin-Lecreulx, D.; Joris, B. Substrate-induced inactivation of the Escherichia coli AmiD N-acetylmuramoyl-L-alanine amidase highlights a new strategy to inhibit this class of enzyme (2009), Antimicrob. Agents Chemother., 53, 2991-2997.
[Kumar 2008] Kumar, J.K. Lysostaphin: an antistaphylococcal agent (2008), Appl. Microbiol. Biotechnol., 80, 555-561.
[Luetzner 2009] Luetzner, N.; Paetzold, B.; Zoll, S.; Stehle, T.; Kalbacher, H. Development of a novel fluorescent substrate for Autolysin E, a bacterial type II amidase (2009), Biochem. Biophys. Res. Commun., 380, 554-558.
[Kikkawa 2008] Kikkawa, H.S.; Ueda, T.; Suzuki, S.; Yasuda, J. Characterization of the catalytic activity of the gamma-phage lysin, PlyG, specific for Bacillus anthracis (2008), FEMS Microbiol. Lett., 286, 236-240.
[Litzinger 2010] Litzinger, S.; Duckworth, A.; Nitzsche, K.; Risinger, C.; Wittmann, V.; Mayer, C. Muropeptide rescue in Bacillus subtilis involves sequential hydrolysis by beta-N-acetylglucosaminidase and N-acetylmuramyl-L-alanine amidase (2010), J. Bacteriol., 192, 3132-3143.
[Park 2012] Park, J.; Yun, J.; Lim, J.A.; Kang, D.H.; Ryu, S. Characterization of an endolysin, LysBPS13, from a Bacillus cereus bacteriophage (2012), FEMS Microbiol. Lett., 332, 76-83.
[Kerff 2010] Kerff, F.; Petrella, S.; Mercier, F.; Sauvage, E.; Herman, R.; Pennartz, A.; Zervosen, A.; Luxen, A.; Fr่re, J.; Joris, B.; Charlier, P. Specific structural features of the N-acetylmuramoyl-L-alanine amidase amid from Escherichia coli and mechanistic implications for enzymes of this family (2010), J. Mol. Biol., 397, 249-259.
[Tillman 2013] Tillman, G.; Simmons, M.; Garrish, J.; Seal, B. Expression of a Clostridium perfringens genome-encoded putative N-acetylmuramoyl-L-alanine amidase as a potential antimicrobial to control the bacterium (2013), Arch. Microbiol., 195, 675-681.
[Yang 2013] Yang, J.; Peng, Q.; Chen, Z.; Deng, C.; Shu, C.; Zhang, J.; Huang, D.; Song, F. Transcriptional regulation and characteristics of a novel N-acetylmuramoyl-L-alanine amidase gene involved in Bacillus thuringiensis mother cell lysis (2013), J. Bacteriol., 195, 2887-2897.
[Prigozhin 2013] Prigozhin, D.M.; Mavrici, D.; Huizar, J.P.; Vansell, H.J.; Alber, T. Structural and biochemical analyses of Mycobacterium tuberculosis N-acetylmuramyl-L-alanine amidase Rv3717 point to a role in peptidoglycan fragment recycling (2013), J. Biol. Chem., 288, 31549-31555.
[Chen 2018] Chen, X.; Gao, T.; Peng, Q.; Zhang, J.; Chai, Y.; Song, F. Novel cell wall hydrolase CwlC from Bacillus thuringiensis is essential for mother cell lysis (2018), Appl. Environ. Microbiol., 84, e02640-17 .
[Patel 2020] Patel, J.G.; Narra, H.P.; Sepuru, K.M.; Sahni, A.; Golla, S.R.; Sahni, A.; Singh, A.; Schroeder, C.L.C.; Chowdhury, I.H.; Popov, V.L.; Sahni, S.K. Evolution, purification, and characterization of RC0497 a peptidoglycan amidase from the prototypical spotted fever species Rickettsia conorii (2020), Biol. Chem., 401, 249-262c .
[Wu 2015] Wu, X.; Grover, N.; Paskaleva, E.E.; Mundra, R.V.; Page, M.A.; Kane, R.S.; Dordick, J.S. Characterization of the activity of the spore cortex lytic enzyme CwlJ1 (2015), Biotechnol. Bioeng., 112, 1365-1375 .
[Dubey 2018] Dubey, A.; Priyadarshini, R. Amidase activity is essential for medial localization of AmiC in Caulobacter crescentus (2018), Curr. Genet., 64, 661-675 .
[Farkasovska 2016] Farkasovska, J.; Godany, A. Characterization of the N-terminal catalytic domain of Lytmu1/6, an endolysin from Streptomyces aureofaciens Phage mu1/6 (2016), Curr. Microbiol., 73, 602-610 .
[Buettner 2016] Buettner, F.M.; Faulhaber, K.; Forchhammer, K.; Maldener, I.; Stehle, T. Enabling cell-cell communication via nanopore formation structure, function and localization of the unique cell wall amidase AmiC2 of Nostoc punctiforme (2016), FEBS J., 283, 1336-1350 .
[Yang 2017] Yang, P.J.; Zhan, M.Y.; Ye, C.; Yu, X.Q.; Rao, X.J. Molecular cloning and characterization of a short peptidoglycan recognition protein from silkworm Bombyx mori (2017), Insect Mol. Biol., 26, 665-676 .
[Lenz 2016] Lenz, J.D.; Stohl, E.A.; Robertson, R.M.; Hackett, K.T.; Fisher, K.; Xiong, K.; Lee, M.; Hesek, D.; Mobashery, S.; Seifert, H.S.; Davies, C.; Dillard, J.P. Amidase activity of AmiC controls cell separation and stem peptide release and is enhanced by NlpD in Neisseria gonorrhoeae (2016), J. Biol. Chem., 291, 10916-10933 .
[Swift 2015] Swift, S.M.; Seal, B.S.; Garrish, J.K.; Oakley, B.B.; Hiett, K.; Yeh, H.Y.; Woolsey, R.; Schegg, K.M.; Line, J.E.; Donovan, D.M. A thermophilic phage endolysin fusion to a Clostridium perfringens-specific cell wall binding domain creates an anti-Clostridium antimicrobial with improved thermostability (2015), Viruses, 7, 3019-3034 .